Organism: Vibrio cholerae serotype O1 (strain M66-2)

Sub-pathway: N-formimidoyl-L-glutamate from L-histidine
Step 2 of 3: Urocanate hydratase, gene hutU (VCM66_1158), UniProt C3LLP9, EC 4.2.1.49
  4-imidazolone-5-propanoate = trans-urocanate + H2O [RHEA:13101]
  Cofactors: NAD(+)
  Location: Cytoplasm
  Function: Catalyzes the conversion of urocanate to 4-imidazolone-5-propionate.
  Evidence for the pathway: by sequence model
Step 3 of 3: Imidazolonepropionase, gene hutI (VCM66_1160), UniProt C3LLQ1, EC 3.5.2.7
  4-imidazolone-5-propanoate + H2O = N-formimidoyl-L-glutamate [RHEA:23660]
  Cofactors: Zn(2+), Fe(3+)
  Location: Cytoplasm
  Function: Catalyzes the hydrolytic cleavage of the carbon-nitrogen bond in imidazolone-5-propanoate to yield N-formimidoyl-L-glutamate. It is the third step in the universal histidine degradation pathway.
  Evidence for the pathway: by sequence model

Sub-pathway: L-glutamate from N-formimidoyl-L-glutamate (hydrolase route)
Step 1 of 1: Formimidoylglutamase, gene hutG (VCM66_1159), UniProt C3LLQ0, EC 3.5.3.8
  N-formimidoyl-L-glutamate + H2O = formamide + L-glutamate [RHEA:22492]
  Cofactors: Mn(2+)
  Function: Catalyzes the conversion of N-formimidoyl-L-glutamate to L-glutamate and formamide.
  Evidence for the pathway: by sequence model

Pathway: L-histidine degradation into L-glutamate (amino-acid degradation) in Vibrio cholerae serotype O1 (strain M66-2).
